A biochemical reaction

## Equation
Dihydroisopentenyldehydrorhodopin + Acceptor <=> Isopentenyldehydrorhodopin + Reduced acceptor

## Compounds
Acceptor (C00028)
Reduced acceptor (C00030)
Dihydroisopentenyldehydrorhodopin (C22058, C45H66O)
Isopentenyldehydrorhodopin (C22059, C45H64O)

## Substrate-product pairs
Dihydroisopentenyldehydrorhodopin / Isopentenyldehydrorhodopin (RC01970)

## Pathways
Carotenoid biosynthesis (map00906)
Metabolic pathways (map01100)
Biosynthesis of secondary metabolites (map01110)

## Modules
Bacterioruberin biosynthesis, archaea, lycopene => bacterioruberin (M01041)

Name of this reaction: dihydroisopentenyldehydrorhodopin:acceptor 3,4-oxidoreductase
KEGG reaction R12708

## Enzymes
1-hydroxy-2-isopentenylcarotenoid 3,4-desaturase (EC 1.3.99.37)

## Orthologs
1-hydroxy-2-isopentenylcarotenoid 3,4-desaturase (crtD, K20611)
